Versiconol acetate (cpd31149) in ModelSEED biochemistry

formula C20H17O9, charge -1, mass 402.0951; SMILES CC(=O)OCC[C@H](CO)c1c([O-])cc2c(c1O)C(=O)c1c(O)cc(O)cc1C2=O; InChIKey BWYUKBCRHDFWFF-SECBINFHSA-M

Synonyms: (3S)-versiconol acetate; 3-[(2S)-4-acetoxy-1-hydroxybutan-2-yl]-4,5,7-trihydroxy-9,10-dioxo-9,10-dihydroanthracen-2-olate

KEGG C20506; ChEBI 72673

Formed in:
- NADPH + O2 + H+ + Versicolorone => H2O + NADP + Versiconol acetate (rxn40269)
Consumed in:
- H2O + Versiconol acetate <=> Acetate + Versiconol (rxn40207, EC 3.1.1.94)
- NADP + Versiconol acetate <=> NADPH + Versiconal hemiacetal acetate (rxn40208)